# CssR regulon

Organism: Bacillus pumilus SAFR-032
Source: RegPrecise 3
Regulator type: Transcription factor
Regulation mode: activator
Size: 4 genes in 3 operons
Method: comparative genomics reconstruction; positions are relative to the first gene's start codon

Regulated operons:
Operon htrB
  Site: ATTATATA-(0)-ATTTGACA at -122 (score 6.2)
  htrB (BPUM_2952): Serine protease, DegP/HtrA, do-like (EC 3.4.21.-)
Operon htrA
  Sites: TTTTAACA-(0)-ATTTCCCA at -121 (score 7.6); TTTTCATT-(1)-TTATCCCA at -100 (score 6.4)
  htrA (BPUM_1181): Serine protease, DegP/HtrA, do-like (EC 3.4.21.-)
Operon cssR-cssS
  Sites: TGTCAAAT-(0)-TATATAAT at -230 (score 0.3); TGTGAAAT-(0)-TGTGAAAA at -84 (score 1.1)
  cssR (BPUM_2953): Two-component response regulator of protein secretion stress, OmpR family
  cssS (BPUM_2954): Two-component sensor histidine kinase

Biological process: Protein secretion stress response
Effector: CssS, sensor histidine kinase
Regulator family: OmpR
Regulator locus tag: BPUM_2953
Regulog: CssR - Bacillales
